Pathway: urea degradation
Organism: Pseudoalteromonas translucida (strain TAC 125)

Class: Nitrogen metabolism

Sub-pathway: CO(2) and NH(3) from urea (urease route)
Step 1 of 1: Urease subunit gamma, gene ureA (PSHAa1757), UniProt Q3IH70, EC 3.5.1.5
  urea + 2 H2O + H(+) = hydrogencarbonate + 2 NH4(+) [RHEA:20557]
  Location: Cytoplasm
  Evidence for the pathway: by sequence model
Step 1 of 1: Urease subunit beta, gene ureB (PSHAa1758), UniProt Q3IH69, EC 3.5.1.5
  urea + 2 H2O + H(+) = hydrogencarbonate + 2 NH4(+) [RHEA:20557]
  Location: Cytoplasm
  Evidence for the pathway: by sequence model
Step 1 of 1: Urease subunit alpha, gene ureC (PSHAa1759), UniProt Q3IH68, EC 3.5.1.5
  urea + 2 H2O + H(+) = hydrogencarbonate + 2 NH4(+) [RHEA:20557]
  Cofactors: Ni cation
  Location: Cytoplasm
  Evidence for the pathway: by sequence model
